Candidate Homo sapiens genes, from OCR of the figure and alias matching: NF2

Caption: The pathway that is blocked in homocystinuria due to cystathionine β‐synthase deficiency as depicted when Komrower undertook his trial of treatment. Taken from Ref.
Paper: The effectiveness of correcting abnormal metabolic profiles. Peter Theodore Clayton. J Inherit Metab Dis. 2020 Jan;43(1):2-13. PMC7041635, F1
Pathway figure: Pathway that is blocked in homocystinuria due to cystathionine B‐synthase deficiency as depicted when Komrower undertook his trial of treatment
